References for The Plasmodium Translocon of Exported proteins (PTEX) Family (TC 3.A.26)

AhYoung, A.P., A. Koehl, D. Cascio, and P.F. Egea. (2015). Structural mapping of the ClpB ATPases of Plasmodium falciparum: Targeting protein folding and secretion for antimalarial drug design. Protein. Sci. 24: 1508-1520.
Anaguano, D., W. Dedkhad, C.F. Brooks, D.W. Cobb, and V. Muralidharan. (2023). Time-resolved proximity biotinylation implicates a porin protein in export of transmembrane malaria parasite effectors. J Cell Sci 136:.
Hakamada, K., H. Watanabe, R. Kawano, K. Noguchi, and M. Yohda. (2017). Expression and characterization of the Plasmodium translocon of the exported proteins component EXP2. Biochem. Biophys. Res. Commun. 482: 700-705.
Jones, M.L., C. Cottingham, and J.C. Rayner. (2009). Effects of calcium signaling on Plasmodium falciparum erythrocyte invasion and post-translational modification of gliding-associated protein 45 (PfGAP45). Mol Biochem Parasitol 168: 55-62.
Levray, Y.S., B. Bana, S.J. Tarr, E.J. McLaughlin, P. Rossi-Smith, A. Waltho, G.H. Charlton, R.Z. Chiozzi, C.R. Straton, K. Thalassinos, and A.R. Osborne. (2023). Formation of ER-lumenal intermediates during export of Plasmodium proteins containing transmembrane-like hydrophobic sequences. PLoS Pathog 19: e1011281. [Epub: Ahead of Print]
Matthews, K.M., M. Kalanon, and T.F. de Koning-Ward. (2019). Uncoupling the Threading and Unfoldase Actions of HSP101 Reveals Differences in Export between Soluble and Insoluble Proteins. mBio 10:.
Mesén-Ramírez, P., F. Reinsch, A. Blancke Soares, B. Bergmann, A.K. Ullrich, S. Tenzer, and T. Spielmann. (2016). Stable Translocation Intermediates Jam Global Protein Export in Plasmodium falciparum Parasites and Link the PTEX Component EXP2 with Translocation Activity. PLoS Pathog 12: e1005618.
Miyagi, M., S. Takiguchi, K. Hakamada, M. Yohda, and R. Kawano. (2021). Single polypeptide detection using a translocon EXP2 nanopore. Proteomics e2100070. [Epub: Ahead of Print]
Miyazaki, S., B.A. Chitama, W. Kagaya, A.B. Lucky, X. Zhu, K. Yahata, M. Morita, E. Takashima, T. Tsuboi, and O. Kaneko. (2021). Plasmodium falciparum SURFIN forms an intermediate complex with PTEX components and Pf113 during export to the red blood cell. Parasitol Int 83: 102358. [Epub: Ahead of Print]
Sanders, P.R., B.K. Dickerman, S.C. Charnaud, P.A. Ramsland, B.S. Crabb, and P.R. Gilson. (2018). The N-terminus of EXP2 forms the membrane-associated pore of the protein exporting translocon PTEX in Plasmodium falciparum. J Biochem. [Epub: Ahead of Print]
Schureck, M.A., J.E. Darling, A. Merk, J. Shao, G. Daggupati, P. Srinivasan, P.D.B. Olinares, M.P. Rout, B.T. Chait, K. Wollenberg, S. Subramaniam, and S.A. Desai. (2021). Malaria parasites use a soluble RhopH complex for erythrocyte invasion and an integral form for nutrient uptake. Elife 10:.